Norgestrel
Chrysemys picta, Comparative Toxicogenomics Database, MeSH D009644

Interactions in context:
- 17 alpha-Hydroxyprogesterone Caproate inhibits the reaction [[6-fluorotestosterone co-treated with Norgestrel] binds to and results in increased activity of AR protein] (PMID 33049310)
- 17-alpha-Hydroxyprogesterone inhibits the reaction [[6-fluorotestosterone co-treated with Norgestrel] binds to and results in increased activity of AR protein] (PMID 33049310)
- 1-hydroxypyrene inhibits the reaction [[6-fluorotestosterone co-treated with Norgestrel] binds to and results in increased activity of AR protein] (PMID 33049310)
- 2,2-bis(4-hydroxyphenyl)-1,1,1-trichloroethane inhibits the reaction [[6-fluorotestosterone co-treated with Norgestrel] binds to and results in increased activity of AR protein] (PMID 33049310)
- 2,2'-bisphenol F inhibits the reaction [[6-fluorotestosterone co-treated with Norgestrel] binds to and results in increased activity of AR protein] (PMID 33049310)
- 2,4,5-trichlorophenol inhibits the reaction [[6-fluorotestosterone co-treated with Norgestrel] binds to and results in increased activity of AR protein] (PMID 33049310)
- 2,4,6-triiodophenol inhibits the reaction [[6-fluorotestosterone co-treated with Norgestrel] binds to and results in increased activity of AR protein] (PMID 33049310)
- 2,5-di-tert-butylhydroquinone inhibits the reaction [[6-fluorotestosterone co-treated with Norgestrel] binds to and results in increased activity of AR protein] (PMID 33049310)
- 2-chloro-4-phenylphenol inhibits the reaction [[6-fluorotestosterone co-treated with Norgestrel] binds to and results in increased activity of AR protein] (PMID 33049310)
- 2-tolidine inhibits the reaction [[6-fluorotestosterone co-treated with Norgestrel] binds to and results in increased activity of AR protein] (PMID 33049310)
- 3-iodo-2-propynylbutylcarbamate inhibits the reaction [[6-fluorotestosterone co-treated with Norgestrel] binds to and results in increased activity of AR protein] (PMID 33049310)
- 3-phenoxybenzylalcohol inhibits the reaction [[6-fluorotestosterone co-treated with Norgestrel] binds to and results in increased activity of AR protein] (PMID 33049310)
- 4,4'-dichlorodiphenyl sulfone inhibits the reaction [[6-fluorotestosterone co-treated with Norgestrel] binds to and results in increased activity of AR protein] (PMID 33049310)
- 4-cumylphenol inhibits the reaction [[6-fluorotestosterone co-treated with Norgestrel] binds to and results in increased activity of AR protein] (PMID 33049310)
- 4-phenylphenol inhibits the reaction [[6-fluorotestosterone co-treated with Norgestrel] binds to and results in increased activity of AR protein] (PMID 33049310)
- 4-tert-octylphenol inhibits the reaction [[6-fluorotestosterone co-treated with Norgestrel] binds to and results in increased activity of AR protein] (PMID 33049310)
- [6-fluorotestosterone co-treated with Norgestrel] binds to and results in increased activity of AR protein (PMID 33049310)
- 7-dimethylamino-4-methylcoumarin inhibits the reaction [[6-fluorotestosterone co-treated with Norgestrel] binds to and results in increased activity of AR protein] (PMID 33049310)
- 9-phenanthrol inhibits the reaction [[6-fluorotestosterone co-treated with Norgestrel] binds to and results in increased activity of AR protein] (PMID 33049310)
- acetochlor inhibits the reaction [[6-fluorotestosterone co-treated with Norgestrel] binds to and results in increased activity of AR protein] (PMID 33049310)
- acetyl methyl tetramethyl tetralin inhibits the reaction [[6-fluorotestosterone co-treated with Norgestrel] binds to and results in increased activity of AR protein] (PMID 33049310)
- afimoxifene inhibits the reaction [[6-fluorotestosterone co-treated with Norgestrel] binds to and results in increased activity of AR protein] (PMID 33049310)
- alpha-isomethylionone inhibits the reaction [[6-fluorotestosterone co-treated with Norgestrel] binds to and results in increased activity of AR protein] (PMID 33049310)
- Apigenin inhibits the reaction [[6-fluorotestosterone co-treated with Norgestrel] binds to and results in increased activity of AR protein] (PMID 33049310)
- atraric acid inhibits the reaction [[6-fluorotestosterone co-treated with Norgestrel] binds to and results in increased activity of AR protein] (PMID 33049310)
- Azinphosmethyl inhibits the reaction [[6-fluorotestosterone co-treated with Norgestrel] binds to and results in increased activity of AR protein] (PMID 33049310)
- bicalutamide inhibits the reaction [[6-fluorotestosterone co-treated with Norgestrel] binds to and results in increased activity of AR protein] (PMID 33049310)
- bisphenol AF inhibits the reaction [[6-fluorotestosterone co-treated with Norgestrel] binds to and results in increased activity of AR protein] (PMID 33049310)
- bisphenol A inhibits the reaction [[6-fluorotestosterone co-treated with Norgestrel] binds to and results in increased activity of AR protein] (PMID 33049310)
- bromadiolone inhibits the reaction [[6-fluorotestosterone co-treated with Norgestrel] binds to and results in increased activity of AR protein] (PMID 33049310)
- bromuconazole inhibits the reaction [[6-fluorotestosterone co-treated with Norgestrel] binds to and results in increased activity of AR protein] (PMID 33049310)
- butylbenzyl phthalate inhibits the reaction [[6-fluorotestosterone co-treated with Norgestrel] binds to and results in increased activity of AR protein] (PMID 33049310)
- butylphen inhibits the reaction [[6-fluorotestosterone co-treated with Norgestrel] binds to and results in increased activity of AR protein] (PMID 33049310)
- chlorobenzilate inhibits the reaction [[6-fluorotestosterone co-treated with Norgestrel] binds to and results in increased activity of AR protein] (PMID 33049310)
- chloroxylenol inhibits the reaction [[6-fluorotestosterone co-treated with Norgestrel] binds to and results in increased activity of AR protein] (PMID 33049310)
- Clomiphene inhibits the reaction [[6-fluorotestosterone co-treated with Norgestrel] binds to and results in increased activity of AR protein] (PMID 33049310)
- clorophene inhibits the reaction [[6-fluorotestosterone co-treated with Norgestrel] binds to and results in increased activity of AR protein] (PMID 33049310)
- Coumaphos inhibits the reaction [[6-fluorotestosterone co-treated with Norgestrel] binds to and results in increased activity of AR protein] (PMID 33049310)
- Cyproterone Acetate inhibits the reaction [[6-fluorotestosterone co-treated with Norgestrel] binds to and results in increased activity of AR protein] (PMID 33049310)
- d,d-T80-prallethrin inhibits the reaction [[6-fluorotestosterone co-treated with Norgestrel] binds to and results in increased activity of AR protein] (PMID 33049310)
- DDT inhibits the reaction [[6-fluorotestosterone co-treated with Norgestrel] binds to and results in increased activity of AR protein] (PMID 33049310)
- Dehydroepiandrosterone inhibits the reaction [[6-fluorotestosterone co-treated with Norgestrel] binds to and results in increased activity of AR protein] (PMID 33049310)
- devrinol inhibits the reaction [[6-fluorotestosterone co-treated with Norgestrel] binds to and results in increased activity of AR protein] (PMID 33049310)
- diallyl phthalate inhibits the reaction [[6-fluorotestosterone co-treated with Norgestrel] binds to and results in increased activity of AR protein] (PMID 33049310)
- Dichlorodiphenyldichloroethane inhibits the reaction [[6-fluorotestosterone co-treated with Norgestrel] binds to and results in increased activity of AR protein] (PMID 33049310)
- Dichlorodiphenyl Dichloroethylene inhibits the reaction [[6-fluorotestosterone co-treated with Norgestrel] binds to and results in increased activity of AR protein] (PMID 33049310)
- dicloran inhibits the reaction [[6-fluorotestosterone co-treated with Norgestrel] binds to and results in increased activity of AR protein] (PMID 33049310)
- Diethylstilbestrol inhibits the reaction [[6-fluorotestosterone co-treated with Norgestrel] binds to and results in increased activity of AR protein] (PMID 33049310)
- dimethomorph inhibits the reaction [[6-fluorotestosterone co-treated with Norgestrel] binds to and results in increased activity of AR protein] (PMID 33049310)
- diniconazole inhibits the reaction [[6-fluorotestosterone co-treated with Norgestrel] binds to and results in increased activity of AR protein] (PMID 33049310)
- Disulfiram inhibits the reaction [[6-fluorotestosterone co-treated with Norgestrel] binds to and results in increased activity of AR protein] (PMID 33049310)
- dithiopyr inhibits the reaction [[6-fluorotestosterone co-treated with Norgestrel] binds to and results in increased activity of AR protein] (PMID 33049310)
- Diuron inhibits the reaction [[6-fluorotestosterone co-treated with Norgestrel] binds to and results in increased activity of AR protein] (PMID 33049310)
- Endosulfan inhibits the reaction [[6-fluorotestosterone co-treated with Norgestrel] binds to and results in increased activity of AR protein] (PMID 33049310)
- enilconazole inhibits the reaction [[6-fluorotestosterone co-treated with Norgestrel] binds to and results in increased activity of AR protein] (PMID 33049310)
- Equilin inhibits the reaction [[6-fluorotestosterone co-treated with Norgestrel] binds to and results in increased activity of AR protein] (PMID 33049310)
- Estriol inhibits the reaction [[6-fluorotestosterone co-treated with Norgestrel] binds to and results in increased activity of AR protein] (PMID 33049310)
- Estrone inhibits the reaction [[6-fluorotestosterone co-treated with Norgestrel] binds to and results in increased activity of AR protein] (PMID 33049310)
- ethafluralin inhibits the reaction [[6-fluorotestosterone co-treated with Norgestrel] binds to and results in increased activity of AR protein] (PMID 33049310)
- Ethinyl Estradiol inhibits the reaction [[6-fluorotestosterone co-treated with Norgestrel] binds to and results in increased activity of AR protein] (PMID 33049310)
- fenamiphos inhibits the reaction [[6-fluorotestosterone co-treated with Norgestrel] binds to and results in increased activity of AR protein] (PMID 33049310)
- fenarimol inhibits the reaction [[6-fluorotestosterone co-treated with Norgestrel] binds to and results in increased activity of AR protein] (PMID 33049310)
- Fenitrothion inhibits the reaction [[6-fluorotestosterone co-treated with Norgestrel] binds to and results in increased activity of AR protein] (PMID 33049310)
- Fenthion inhibits the reaction [[6-fluorotestosterone co-treated with Norgestrel] binds to and results in increased activity of AR protein] (PMID 33049310)
- Finasteride inhibits the reaction [[6-fluorotestosterone co-treated with Norgestrel] binds to and results in increased activity of AR protein] (PMID 33049310)
- fludioxonil inhibits the reaction [[6-fluorotestosterone co-treated with Norgestrel] binds to and results in increased activity of AR protein] (PMID 33049310)
- fluoranthene inhibits the reaction [[6-fluorotestosterone co-treated with Norgestrel] binds to and results in increased activity of AR protein] (PMID 33049310)
- Flutamide inhibits the reaction [[6-fluorotestosterone co-treated with Norgestrel] binds to and results in increased activity of AR protein] (PMID 33049310)
- hydroxyflutamide inhibits the reaction [[6-fluorotestosterone co-treated with Norgestrel] binds to and results in increased activity of AR protein] (PMID 33049310)
- iprodione inhibits the reaction [[6-fluorotestosterone co-treated with Norgestrel] binds to and results in increased activity of AR protein] (PMID 33049310)
- Levonorgestrel inhibits the reaction [[6-fluorotestosterone co-treated with Norgestrel] binds to and results in increased activity of AR protein] (PMID 33049310)
- Linuron inhibits the reaction [[6-fluorotestosterone co-treated with Norgestrel] binds to and results in increased activity of AR protein] (PMID 33049310)
- Melengestrol Acetate inhibits the reaction [[6-fluorotestosterone co-treated with Norgestrel] binds to and results in increased activity of AR protein] (PMID 33049310)
- Mestranol inhibits the reaction [[6-fluorotestosterone co-treated with Norgestrel] binds to and results in increased activity of AR protein] (PMID 33049310)
- metconazole inhibits the reaction [[6-fluorotestosterone co-treated with Norgestrel] binds to and results in increased activity of AR protein] (PMID 33049310)
- Methoxychlor inhibits the reaction [[6-fluorotestosterone co-treated with Norgestrel] binds to and results in increased activity of AR protein] (PMID 33049310)
- Methyl Parathion inhibits the reaction [[6-fluorotestosterone co-treated with Norgestrel] binds to and results in increased activity of AR protein] (PMID 33049310)
- metolachlor inhibits the reaction [[6-fluorotestosterone co-treated with Norgestrel] binds to and results in increased activity of AR protein] (PMID 33049310)
- Mitotane inhibits the reaction [[6-fluorotestosterone co-treated with Norgestrel] binds to and results in increased activity of AR protein] (PMID 33049310)
- N-(2-ethylhexyl)-5-norbornene-2,3-dicarboxamide inhibits the reaction [[6-fluorotestosterone co-treated with Norgestrel] binds to and results in increased activity of AR protein] (PMID 33049310)
- nilutamide inhibits the reaction [[6-fluorotestosterone co-treated with Norgestrel] binds to and results in increased activity of AR protein] (PMID 33049310)
- nitrofen inhibits the reaction [[6-fluorotestosterone co-treated with Norgestrel] binds to and results in increased activity of AR protein] (PMID 33049310)
- nonylphenol inhibits the reaction [[6-fluorotestosterone co-treated with Norgestrel] binds to and results in increased activity of AR protein] (PMID 33049310)
- Norgestrel binds to and results in increased activity of AR protein (PMID 33049310)
- o,p'-DDT inhibits the reaction [[6-fluorotestosterone co-treated with Norgestrel] binds to and results in increased activity of AR protein] (PMID 33049310)
- oxybenzone inhibits the reaction [[6-fluorotestosterone co-treated with Norgestrel] binds to and results in increased activity of AR protein] (PMID 33049310)
- pendimethalin inhibits the reaction [[6-fluorotestosterone co-treated with Norgestrel] binds to and results in increased activity of AR protein] (PMID 33049310)
- phenanthrene inhibits the reaction [[6-fluorotestosterone co-treated with Norgestrel] binds to and results in increased activity of AR protein] (PMID 33049310)
- phenothiazine inhibits the reaction [[6-fluorotestosterone co-treated with Norgestrel] binds to and results in increased activity of AR protein] (PMID 33049310)
- phosalone inhibits the reaction [[6-fluorotestosterone co-treated with Norgestrel] binds to and results in increased activity of AR protein] (PMID 33049310)
- prochloraz inhibits the reaction [[6-fluorotestosterone co-treated with Norgestrel] binds to and results in increased activity of AR protein] (PMID 33049310)
- procymidone inhibits the reaction [[6-fluorotestosterone co-treated with Norgestrel] binds to and results in increased activity of AR protein] (PMID 33049310)
- Propanil inhibits the reaction [[6-fluorotestosterone co-treated with Norgestrel] binds to and results in increased activity of AR protein] (PMID 33049310)
- propiconazole inhibits the reaction [[6-fluorotestosterone co-treated with Norgestrel] binds to and results in increased activity of AR protein] (PMID 33049310)
- p-tert-amylphenol inhibits the reaction [[6-fluorotestosterone co-treated with Norgestrel] binds to and results in increased activity of AR protein] (PMID 33049310)
- pyrene inhibits the reaction [[6-fluorotestosterone co-treated with Norgestrel] binds to and results in increased activity of AR protein] (PMID 33049310)
- S-methyl benzo(1,2,3)thiadiazole-7-carbothioate inhibits the reaction [[6-fluorotestosterone co-treated with Norgestrel] binds to and results in increased activity of AR protein] (PMID 33049310)
- Spironolactone inhibits the reaction [[6-fluorotestosterone co-treated with Norgestrel] binds to and results in increased activity of AR protein] (PMID 33049310)
- tebuconazole inhibits the reaction [[6-fluorotestosterone co-treated with Norgestrel] binds to and results in increased activity of AR protein] (PMID 33049310)
- tetrachlorodian inhibits the reaction [[6-fluorotestosterone co-treated with Norgestrel] binds to and results in increased activity of AR protein] (PMID 33049310)
- Tetrachlorvinphos inhibits the reaction [[6-fluorotestosterone co-treated with Norgestrel] binds to and results in increased activity of AR protein] (PMID 33049310)
- tri-(2-ethylhexyl)trimellitate inhibits the reaction [[6-fluorotestosterone co-treated with Norgestrel] binds to and results in increased activity of AR protein] (PMID 33049310)
- tributyl phosphate inhibits the reaction [[6-fluorotestosterone co-treated with Norgestrel] binds to and results in increased activity of AR protein] (PMID 33049310)
- tributyltin inhibits the reaction [[6-fluorotestosterone co-treated with Norgestrel] binds to and results in increased activity of AR protein] (PMID 33049310)
- Triclosan inhibits the reaction [[6-fluorotestosterone co-treated with Norgestrel] binds to and results in increased activity of AR protein] (PMID 33049310)
- triflumizol inhibits the reaction [[6-fluorotestosterone co-treated with Norgestrel] binds to and results in increased activity of AR protein] (PMID 33049310)
- Triiodothyronine inhibits the reaction [[6-fluorotestosterone co-treated with Norgestrel] binds to and results in increased activity of AR protein] (PMID 33049310)
- triphenyl phosphate inhibits the reaction [[6-fluorotestosterone co-treated with Norgestrel] binds to and results in increased activity of AR protein] (PMID 33049310)
- triphenyltin chloride inhibits the reaction [[6-fluorotestosterone co-treated with Norgestrel] binds to and results in increased activity of AR protein] (PMID 33049310)
- tris(1,3-dichloro-2-propyl)phosphate inhibits the reaction [[6-fluorotestosterone co-treated with Norgestrel] binds to and results in increased activity of AR protein] (PMID 33049310)
- triticonazole inhibits the reaction [[6-fluorotestosterone co-treated with Norgestrel] binds to and results in increased activity of AR protein] (PMID 33049310)
- vinclozolin inhibits the reaction [[6-fluorotestosterone co-treated with Norgestrel] binds to and results in increased activity of AR protein] (PMID 33049310)
- Norgestrel binds to and results in increased activity of ESR1 protein (PMID 33049310)
